Insulin signaling
Organism: Danio rerio. WikiPathways WP1313.
This pathway was inferred from Homo sapiens pathway WP481 (r94171)] with a 92.0% conversion rate.
Classified as: insulin signaling pathway

Insulin signaling influences energy metabolism as well as growth. The presence of insulin signals the fed state, and this signal is passed via the AKT branch, which leads to the uptake of glucose from the blood. Other branches of the signal cascade lead to cell growth and differentation.

Interactions (the order is not curated; it follows the arrows of the diagram):
1. igf1ra leads to Insulin Receptor Substrates (SHC3, irs1, irs2a, shc1, IRS4, shc2, gab1)
2. Insulin Receptor Substrates (SHC3, irs1, irs2a, shc1, IRS4, shc2, gab1) leads to Ras-MAPK Signaling (rac1b, grb2a, sos1, rac2, rrad, GRB14, sos2, raf1a, hrasa, grb10a)
3. Insulin Receptor Substrates (SHC3, irs1, irs2a, shc1, IRS4, shc2, gab1) leads to irs1:pik3ca complex
4. Ras-MAPK Signaling (rac1b, grb2a, sos1, rac2, rrad, GRB14, sos2, raf1a, hrasa, grb10a) leads to MEK/MAP Kinases (mink1, MAP4K4, map3k2, mapk12b, map3k5, mapk10, map3k3, MAP4K1, mapk3, map2k7, mapk13, map3k1, map4k3b, map2k6, map3k8, map3k12, map2k4a, mapk7, mapk14a, MAP3K11 (LOC101886393), map3k7, mapk11, mapk9, mapk6, MAP3K13, MAP2K3, mapk4, map4k6, map2k5, map3k10, mapk1, map2k1, MAP3K6 (si:ch211-1i11.3), map3k4, map3k9, map4k5, map2k2a, mapk8a, map3k14a)
5. MEK/MAP Kinases (mink1, MAP4K4, map3k2, mapk12b, map3k5, mapk10, map3k3, MAP4K1, mapk3, map2k7, mapk13, map3k1, map4k3b, map2k6, map3k8, map3k12, map2k4a, mapk7, mapk14a, MAP3K11 (LOC101886393), map3k7, mapk11, mapk9, mapk6, MAP3K13, MAP2K3, mapk4, map4k6, map2k5, map3k10, mapk1, map2k1, MAP3K6 (si:ch211-1i11.3), map3k4, map3k9, map4k5, map2k2a, mapk8a, map3k14a) leads to Cell Growth Differentiation
6. MEK/MAP Kinases (mink1, MAP4K4, map3k2, mapk12b, map3k5, mapk10, map3k3, MAP4K1, mapk3, map2k7, mapk13, map3k1, map4k3b, map2k6, map3k8, map3k12, map2k4a, mapk7, mapk14a, MAP3K11 (LOC101886393), map3k7, mapk11, mapk9, mapk6, MAP3K13, MAP2K3, mapk4, map4k6, map2k5, map3k10, mapk1, map2k1, MAP3K6 (si:ch211-1i11.3), map3k4, map3k9, map4k5, map2k2a, mapk8a, map3k14a) leads to p90 Rsk Kinases (rps6ka4, RPS6KA3, rps6kal, rps6ka5, rps6ka1, rps6ka2)
7. irs1:pik3ca complex leads to PDK/Akt Signaling (gsk3b (gsk3ba), akt2, akt1, sgk3, sgk1, gsk3ab, pdpk1a, sgk2a)
8. PDK/Akt Signaling (gsk3b (gsk3ba), akt2, akt1, sgk3, sgk1, gsk3ab, pdpk1a, sgk2a) inhibits Tor Signaling (TSC2, tsc1a)
9. PDK/Akt Signaling (gsk3b (gsk3ba), akt2, akt1, sgk3, sgk1, gsk3ab, pdpk1a, sgk2a) leads to Vesicular Trafficking (stxbp2, cyth3a, kif5bb, ehd2a, arf6b, rab4a, cap1, stxbp1a, crk, stxbp4, tbc1d4, SH2B2, EHD1, arhgap33, stx4, snap25b, rhoq, snap23.1, cblb, stxbp3, cbl, flot2b, cblc, myo1cb, rhoj, sorbs1, ARF1, rapgef1a, vamp2, flot1b, kif3a)
10. PDK/Akt Signaling (gsk3b (gsk3ba), akt2, akt1, sgk3, sgk1, gsk3ab, pdpk1a, sgk2a) leads to Transcriptional Regulators & Immediate Early Genes (srfa, elk1, foxo1b, fosab, jun, foxo3b, egr1)
11. Tor Signaling (TSC2, tsc1a) inhibits rheb
12. rheb leads to mtor
13. mtor inhibits Insulin Receptor Substrates (SHC3, irs1, irs2a, shc1, IRS4, shc2, gab1)
14. mtor leads to p70 S6 Kinases (RPS6KB2, rps6kb1a)
15. mtor leads to Translation Regulation (EIF4EBP1, eif4ea)
16. Vesicular Trafficking (stxbp2, cyth3a, kif5bb, ehd2a, arf6b, rab4a, cap1, stxbp1a, crk, stxbp4, tbc1d4, SH2B2, EHD1, arhgap33, stx4, snap25b, rhoq, snap23.1, cblb, stxbp3, cbl, flot2b, cblc, myo1cb, rhoj, sorbs1, ARF1, rapgef1a, vamp2, flot1b, kif3a) leads to SLC2A4
17. PI 3-Kinase isoforms (pik3cd, pik3c3, PIK3R3, pik3r1, pik3c2g, pik3r2, pik3cg, pik3cb, pik3r4, pik3c2a, pik3ca) leads to irs1:pik3ca complex
18. PTP leads to insrb
19. insrb leads to Insulin Receptor Substrates (SHC3, irs1, irs2a, shc1, IRS4, shc2, gab1)

Also drawn, without a connecting line: Metabolic Regulation (gyg1a, pfkma, gys1, pfklb, gys2, ppp1r3ab, lipeb); Modulators of Insulin Action (ptprfa, ikbkb, socs3a, prkchb, prkcdb, ptenb, trib3, xbp1, prkcbb, enpp1, prkcz, prkcq, prkaa2, ptpn1, mapk8a, inppl1a, inpp4ab, ptpn11a, socs1a, prkci, prkaa1, PRKCA (prkcab)); slc2a1b

Genes and proteins (151): stxbp2, pik3cd, pik3c3, cyth3a, ptprfa, rac1b, gsk3ba, mink1, grb2a, shc3, irs1, slc2a1b, rps6ka4, ikbkb, map4k4, socs3a, prkchb, kif5bb, ehd2a, arf6b, gyg1a, akt2, srfa, map3k2, rab4a, prkcdb, akt1, cap1, rheb, pfkma, stxbp1a, mapk12b, pik3r1, map3k5, irs2a, pik3c2g, pik3r2, mapk10, map3k3, map4k1, mapk3, ptenb, elk1, shc1, crk, trib3, stxbp4, rps6kal, insrb, xbp1, foxo1b, eif4ebp1, tbc1d4, prkcbb, map2k7, sos1, rac2, fosab, pik3cg, rrad, pik3ca, sgk3, sh2b2, mapk13, gys1, tsc2, pik3cb, map3k1, map4k3b, enpp1, map2k6, arhgap33, map3k8, pfklb, tsc1a, map3k12, rps6ka5, stx4, igf1ra, prkcz, snap25b, map2k4a, grb14, prkcq, rps6ka1, mapk7, rps6ka2, mapk14a, rps6kb1a, rhoq, LOC101886393, prkaa2, snap23.1, ptpn1, mapk8a, inppl1a, cblb, map3k7, stxbp3, inpp4ab, sgk1, cbl, pik3r4, mapk11, mapk9, ptpn11a, gys2, jun, socs1a, mapk6, eif4ea, shc2, flot2b, cblc, myo1cb, gab1, rhoj, gsk3ab, prkci, prkaa1, sorbs1, sos2, map3k13, ppp1r3ab, raf1a, mtor, prkcab, lipeb, mapk4, map4k6, pdpk1a, hrasa, rapgef1a, foxo3b, map2k5, grb10a, egr1, map3k10, vamp2, pik3c2a, mapk1, flot1b, map2k1, si:ch211-1i11.3, sgk2a, map3k4, map3k9, kif3a, map4k5, map2k2a, map3k14a

Diagram labels: Glucose Transport
Literature for components:
- PTP: PMID 11282018
References:
- Saltiel AR et al. (2001) Insulin signalling and the regulation of glucose and lipid metabolism. Nature. PMID 11742412
- Quon MJ et al. (1991) A mathematical model and computer simulation study of insulin sensitive glucose transporter regulation. J Theor Biol. PMID 1890850
- Bevan P (2001) Insulin signalling. J Cell Sci. PMID 11282018